penicillin breakdown in Escherichia coli 042
Subsystem of iEC042_1314, a genome-scale metabolic model of Escherichia coli 042. It holds 2 reactions and 4 genes.

reaction | equation | compartment | EC | gene rule | PMID
PENGt1: Penicillin transport via outer membrane porin | Penicillin G [extracellular space] ⇌ Penicillin G [periplasm] | several | - | phoE or ompF or ompN or ompC | -
6APAt1: 6 aminopenicillanic acid transport via outer membrane porin | 6 Aminopenicillanic acid [extracellular space] ⇌ 6 Aminopenicillanic acid [periplasm] | several | - | phoE or ompF or ompN or ompC | -